MNXR110155: R06335

Reaction: 2-oxoglutarate (MNXM1368744) + 2 H(+) (MNXM1) + gibberellin A24 (MNXM733709) + O2 (MNXM735438) = CO2 (MNXM13) + succinate (MNXM25) + gibberellin A36 (MNXM3999)
Mass and charge balanced.
Compounds:
- 2-oxoglutarate (MNXM1368744; chebi:16810), C5H4O5, charge -2, SMILES O=C([O-])CCC(=O)C(=O)[O-]
- H(+) (MNXM1; mnx:PROTON), H, charge 1, SMILES [H+]
- gibberellin A24 (MNXM733709; chebi:143957), C20H24O5, charge -2, SMILES C=C1C[C@]23C[C@H]1CC[C@H]2[C@]1(C=O)CCC[C@@](C)(C(=O)[O-])[C@H]1[C@@H]3C(=O)[O-]
- O2 (MNXM735438; chebi:15379), O2, charge 0, SMILES O=O
- CO2 (MNXM13; chebi:16526), CO2, charge 0, SMILES O=C=O
- succinate (MNXM25; chebi:30031), C4H4O4, charge -2, SMILES O=C([O-])CCC(=O)[O-]
- gibberellin A36 (MNXM3999; chebi:29595), C20H26O6, charge 0, SMILES C=C1C[C@]23C[C@H]1CC[C@H]2[C@]1(C=O)CC[C@H](O)[C@@](C)(C(=O)O)[C@H]1[C@@H]3C(=O)O
EC numbers: 1.14.11; 1.14.11.-

The same reaction in each source database:
- KEGG R06335: Gibberellin A24 + 2-Oxoglutarate + Oxygen <=> Gibberellin A36 + Succinate + CO2
- MetaCyc RXN-6523: gibberellin A24 + 2-oxoglutarate + dioxygen => gibberellin A36 + succinate + CO2
- ModelSEED rxn04208 (R06335): O2 + 2-Oxoglutarate + Gibberellin A24 = CO2 + Succinate + Gibberellin A36
